A KEGG ortholog group

## Functional classification
KEGG Orthology (KO) > Brite Hierarchies > Protein families: signaling and cellular processes > GTP-binding proteins
GTP-binding proteins > Small (monomeric) G-proteins > Ras Family > Di-Ras [OT]

The ortholog described above: DIRAS family, GTP-binding Ras-like 3
KEGG ortholog K07842
Symbol: DIRAS3, NOEY2

## Genes in model organisms
Homo sapiens (human): DIRAS3

## References
Yu Y et al. NOEY2 (ARHI), an imprinted putative tumor suppressor gene in ovarian and breast carcinomas. Proc Natl Acad Sci U S A 96:214-9 (1999) PMID:9874798
